Reaction: trans,trans-Farnesyl diphosphate <-> Diphosphate + (+)-delta-Cadinene (SABIO-RK)
Pathways: Biosynthesis of secondary metabolites; Metabolic pathways; Sesquiterpenoid and triterpenoid biosynthesis; Ubiquinone and other terpenoid-quinone biosynthesis
KEGG Reaction: R02311